Pathway figure: Hijacking of Host Cellular Functions by an Intracellular Parasite, the Microsporidian Anncaliia algerae
Paper: Hijacking of Host Cellular Functions by an Intracellular Parasite, the Microsporidian Anncaliia algerae . Johan Panek, et al. PLoS One. 2014;9(6):e100791. PMC4072689, Figure 5
Candidate Homo sapiens genes, from OCR of the figure and alias matching: STAT2, IRF7, IRF9, IFIT1, IFIT2, MX1, IFIT3, EIF3I, EIF3K, HINT1, MAP1B, PXN, FN1, LIMA1

Caption: Proteins that have been shown to be upregulated during the experiment are indicated in red, the downregulated ones are in green. The dsDNA produced by the TE is recognized by the Toll-like receptor TLR9 which senses CpG DNA. This leads to the activation of IRF3 and IRF7 by phosphorylation, which can bind host genome to stimulate IFN expression. The secreted IFN would then activate the JAK-STAT signaling pathway. The phosphorylated STAT1, STAT2, and IRF9 form the ISGF3 complex, which is translocated into the host nucleus, and thus stimulates IFIT family genes expression. IFIT1 and IFIT2 directly bind eIF3 and suppress transcription. IFIT2 interacts with MITA (Mediator of IRF3 activation), and induces apoptosis via the mitochondrial pathway that is induced by the innate immune response. IFIT2 can also interact with microtubules and could be responsible of cytoskeleton reorganization.
